arginine degradation (aerobic)

Organism: Saccharomyces cerevisiae S288C
Source: YeastPathways SGD 22.5

Reaction steps:
[L-arginine degradation VI (arginase 2 pathway)]
1. H2O + L-arginine => urea + L-ornithine (EC 3.5.3.1; ARGINASE-RXN)
   enzyme: arginase, encoded by CAR1 (YPL111W); cofactors: Zn2+, Mn2+; Km L-arginine 15700 µM; evidence: experimental, PMID 2404017
2. L-ornithine + 2-oxoglutarate <=> L-glutamate + L-glutamate-5-semialdehyde (EC 2.6.1.13; ORNITHINE-GLU-AMINOTRANSFERASE-RXN)
   enzyme: ornithine aminotransferase, encoded by CAR2 (YLR438W)
3. L-glutamate-5-semialdehyde <=> H+ + H2O + (S)-1-pyrroline-5-carboxylate (SPONTPRO-RXN; spontaneous)
4. (S)-1-pyrroline-5-carboxylate + NAD(P)H + 2 H+ => L-proline + NAD(P)+ (EC 1.5.1.2; PYRROLINECARBREDUCT-RXN)
   enzyme: pyrroline-5-carboxylate reductase, encoded by PRO3 (YER023W)
[L-proline degradation]
5. an electron-transfer quinone + L-proline [in] => an electron-transfer quinol + H+ [in] + (S)-1-pyrroline-5-carboxylate [in] (EC 1.5.5.2; RXN-14903)
   enzyme: proline dehydrogenase, encoded by PUT1 (YLR142W); evidence: experimental, PMID 387737
6. L-glutamate-5-semialdehyde + H2O + NAD+ => L-glutamate + NADH + 2 H+ (EC 1.2.1.88; RXN-14116)
   enzyme: L-glutamate γ-semialdehyde dehydrogenase, encoded by PUT2 (YHR037W); evidence: experimental
   follows step 3

Genes (5): CAR1, CAR2, PRO3, PUT1, PUT2

Identifier: ARGDEG-YEAST-PWY
Synonyms: arginase degradative pathway; arginine degradation I; arginine degradation
Pathway class: L-arginine Degradation
Sub-pathways: L-proline degradation; L-arginine degradation VI (arginase 2 pathway)

Summary:
Under conditions where optimal sources of nitrogen are unavailable, S. cerevisiae is able to utilize arginine as its sole nitrogen source. Arginine catabolism begins in the cytosol with the hydrolysis of arginine to proline [PMID 14263163], [PMID 1592829]. Under aerobic condition, the arginine and proline degradation pathways converge; resulting in the conversion of proline to L-glutamate in the mitochondria [PMID 6997271]. The utilization of arginine as nitrogen source is repressed if better nitrogen compounds such as ammonia, asparagine or glutamine are present. This is known as nitrogen catabolite repression (NCR) [PMID 10640599]. The CAR1, PUT1 and PUT2 genes are subject to the effect of this repression which is mediated by the negative regulator Ure2p [PMID 8622686], [PMID 7891726]. In the presence of arginine and the absence of a preferred nitrogen sources, NCR is released by the GATA transcriptional activators Gln3p and Gat1p [PMID 7568152], [PMID 8816501], [PMID 12796300]. The genes encoding the arginine degradation enzymes are also regulated by factors not involved in NCR. The CAR genes are activated by the globally acting transcription factors Rap1p and Abf1p [PMID 10559172], [PMID 8816501] and repressed by the Ume6p-Sin2p-Rpd3p complex [PMID 10809695]. The presence of arginine induces CAR1 and CAR2 expression by the regulators Arg80p, Arg81p, and Mcm1p [PMID 9065690], [PMID 11119723]. Similarly, the presence of proline leads to the upregulation of the proline degradation enzymes PUT1 and PUT2 by the transcription factor Put3p [PMID 10629046]. Also unrelated to NCR, CAR2 expression is induced by allophanate, a degradation product of urea, as well as the two positive regulators Dal181p, Dal82p [PMID 10559172].
